Thermodynamics of the reactions of malate dehydrogenase (EC 1.1.1.37), NIST TECRDB

(S)-malate(aq) + NAD(aq) = oxaloacetate(aq) + NADH(aq)
  Raval D.N.; Wolfe R.G.; Biochemistry; 1 263 (1962). Method: spectrophotometry. Buffer: Tris (0.05 mol dm-3) + acetate.
  - K' 0.000103, T 298.15 K, pH 8, rating B
(S)-malate(aq) + NAD(aq) = oxaloacetate(aq) + NADH(aq)
  Cook P.F.; Blanchard J.S.; Cleland W.W.; Biochemistry; 19 4853 (1980). Method: spectrophotometry. Buffer: 3-[tris(hydroxylmethyl)methyl]aminopropanesulfonic acid (0.1 mol dm-3).
  - K' 0.00071, T 298.15 K, pH 9, rating B
(S)-malate(aq) + NAD(aq) = oxaloacetate(aq) + NADH(aq)
  Schimerlik M.I.; Rife J.E.; Cleland W.W.; Biochemistry; 14 5347 (1975). Method: spectrophotometry.
  - K' 0.00117, T 298.15 K, pH 9.3, rating A
(S)-malate(aq) + NAD(aq) = oxaloacetate(aq) + NADH(aq)
  Bergmeyer H.U.; Moellering H.; Biochem. Z.; 344 167 (1966). Method: spectrophotometry. Buffer: triethanolamine (0.15 mol dm-3).
  - K' 6.19E-05, T 298.15 K, pH 7.76, rating B
  - K' 0.000101, T 298.15 K, pH 7.99, rating B
  - K' 0.000129, T 298.15 K, pH 8.09, rating B
  - K' 0.000162, T 298.15 K, pH 8.19, rating B
  - K' 7.67E-05, T 298.15 K, pH 7.87, rating B
  - K' 3.49E-05, T 298.15 K, pH 7.54, rating B
  - K' 4.74E-05, T 298.15 K, pH 7.68, rating B
  - K' 2.43E-05, T 298.15 K, pH 7.37, rating B
(S)-malate(aq) + NAD(aq) = oxaloacetate(aq) + NADH(aq)
  Burton K.; Wilson T.H.; Biochem. J.; 54 86 (1953). Method: spectrophotometry. Buffer: glycine (0.0027 mol dm-3).
  - K' 0.00053, T 298.15 K, pH 8.87, rating A
  - K' 0.00036, T 298.15 K, pH 8.63, rating A
  - K' 0.000637, T 298.15 K, pH 8.85, rating A
  - K' 0.000517, T 298.15 K, pH 8.87, rating A
  - K' 0.000523, T 298.15 K, pH 8.89, rating A
  - K' 0.000523, T 298.15 K, pH 8.86, rating A
  - K' 0.000466, T 298.15 K, pH 8.81, rating A
  - K' 0.000435, T 298.15 K, pH 8.78, rating A
  - K' 0.000446, T 298.15 K, pH 8.75, rating A
  - K' 0.000106, T 298.15 K, pH 8.19, rating A
  - K' 8.18E-05, T 298.15 K, pH 8.08, rating A
  - K' 2.75E-05, T 298.15 K, pH 7.55, rating A
  - K' 0.000531, T 298.15 K, pH 8.83, rating A
  - K' 0.000504, T 298.15 K, pH 8.83, rating A
  - K' 0.000692, T 298.15 K, pH 8.95, rating A
(S)-malate(aq) + NAD(aq) = oxaloacetate(aq) + NADH(aq)
  Williamson D.H.; Lund P.; Krebs H.A.; Biochem. J.; 103 514 (1967). Method: spectrophotometry. Buffer: phosphate.
  - K' 2.78E-05, T 311.15 K, pH 7, I 0.25 M, rating B
(S)-malate(aq) + NAD(aq) = oxaloacetate(aq) + NADH(aq)
  Ansari H.; Price N.C.; Stevens L.; Biochem. Soc. Trans.; 13 362 (1985). Buffer: sodium phosphate (0.1 mol dm-3).
  - K' 2.4E-05, T 311.15 K, pH 7.6, rating D
  - K' 3.6E-05, T 311.15 K, pH 7.6, rating D
  - K' 6.4E-05, T 311.15 K, pH 7.6, rating D
(S)-malate(aq) + NAD(aq) = oxaloacetate(aq) + NADH(aq)
  von Euler H.; Adler E.; G|nther G.; Hoppe-Seyler's Z. Physiol. Chem.; 247 65 (1937). Method: spectrophotometry. Buffer: phosphate.
  - K' 2.3E-05, T 298.15 K, pH 7.46, rating C
  - K' 3.5E-05, T 298.15 K, pH 7.54, rating C
  - K' 0.00011, T 298.15 K, pH 7.85, rating C
  - K' 0.0002, T 298.15 K, pH 8.33, rating C
  - K' 0.0005, T 298.15 K, pH 8.44, rating C
  - K' 0.00063, T 298.15 K, pH 8.49, rating C
  - K' 5E-05, T 298.15 K, pH 7.71, rating C
(S)-malate(aq) + NAD(aq) = oxaloacetate(aq) + NADH(aq)
  Yoshida A.; J. Biol. Chem.; 240 1118 (1965). Method: spectrophotometry. Buffer: Tris (0.05 mol dm-3) + HCl.
  - K' 0.00367, T 298.15 K, pH 8.7, rating B
  - K' 0.000976, T 298.15 K, pH 8.06, rating B
(S)-malate(aq) + NAD(aq) = oxaloacetate(aq) + NADH(aq)
  Kohn L.D.; Jakoby W.B.; J. Biol. Chem.; 243 2472 (1968). Method: spectrophotometry. Buffer: Tris (0.1 mol dm-3) + HCl.
  - K' 0.000209, T 298.15 K, pH 8.2, rating C
  - K' 0.00487, T 298.15 K, pH 9.6, rating C
  - K' 0.00204, T 298.15 K, pH 9.2, rating C
(S)-malate(aq) + NAD(aq) = oxaloacetate(aq) + NADH(aq)
  Guynn R.W.; Gelberg H.J.; Veech R.L.; J. Biol. Chem.; 248 6957 (1973). Method: spectrophotometry. Buffer: potassium phosphate (0.050 mol dm-3).
  - K' 1.04E-05, T 298.15 K, pH 7.08, I 0.25 M, rating A
  - K' 1.2E-05, T 298.15 K, pH 7.06, I 0.25 M, rating A
  - K' 1.08E-05, T 298.15 K, pH 7.08, I 0.25 M, rating A
  - K' 1.23E-05, T 298.15 K, pH 7.11, I 0.25 M, rating A
  - K' 1.27E-05, T 298.15 K, pH 7.08, I 0.25 M, rating A
  - K' 3.96E-05, T 311.15 K, pH 7.14, I 0.25 M, rating A
  - K' 1.79E-05, T 311.15 K, pH 7.17, I 0.25 M, rating A
  - K' 1.78E-05, T 311.15 K, pH 7.13, I 0.25 M, rating A
  - K' 3.76E-05, T 311.15 K, pH 7.09, pMg 2.95, I 0.25 M, rating A
  - K' 3.94E-05, T 311.15 K, pH 7.11, pMg 2.95, I 0.25 M, rating A
  - K' 3.45E-05, T 311.15 K, pH 7.05, pMg 2.95, I 0.25 M, rating A
  - K' 3.59E-05, T 311.15 K, pH 7.08, I 0.25 M, rating A
  - K' 3.39E-05, T 311.15 K, pH 7.06, pMg 2.95, I 0.25 M, rating A
  - K' 8.98E-06, T 311.15 K, pH 7.11, I 0.25 M, rating A
  - K' 1.13E-05, T 298.15 K, pH 7.06, I 0.25 M, rating A
  - K' 3.29E-05, T 311.15 K, pH 7.09, pMg 2.95, I 0.25 M, rating A
  - K' 3.19E-05, T 311.15 K, pH 7.07, pMg 2.95, I 0.25 M, rating A
  - K' 3.41E-05, T 311.15 K, pH 7.07, I 0.25 M, rating A
(S)-malate(aq) + NAD(aq) = oxaloacetate(aq) + NADH(aq)
  Raval D.N.; Wolfe R.G.; Biochemistry; 1 1112 (1962). Method: spectrophotometry. Buffer: Tris (0.05 mol dm-3) + acetate.
  - K' 0.000104, T 298.15 K, pH 8, rating B
(S)-malate(aq) + NAD(aq) = oxaloacetate(aq) + NADH(aq)
  Stern J.R.; Ochoa S.; Lynen F.; J. Biol. Chem.; 198 313 (1952). Method: spectrophotometry. Buffer: potassium phosphate (0.025 mol dm-3).
  - K' 5.55E-06, T 295.15 K, pH 6.55, rating B
  - K' 0.000208, T 295.15 K, pH 8.3, rating B
  - K' 6.94E-05, T 295.15 K, pH 7.75, rating B
  - K' 2.33E-05, T 295.15 K, pH 7.2, rating B
  - K' 0.00676, T 295.15 K, pH 9.95, rating B
  - K' 1.34E-06, T 295.15 K, pH 6.05, rating B
(S)-malate(aq) + NAD(aq) = oxaloacetate(aq) + NADH(aq)
  Veech R.L.; "Measurement of Respiratory Metabolism in Animal Tissues"; Thesis Oxford University (1968). Method: spectrophotometry. Buffer: {Tris (0.5 mol dm-3) + acetate (0.25 mol dm-3)} and potassium phosphate (0.10 mol dm-3) + Tris + acetate.
  - K' 0.0002, T 311.15 K, pH 8.15, I 0.25 M, rating B
  - K' 3.9E-05, T 311.15 K, pH 7.15, I 0.25 M, rating B
  - K' 0.000257, T 311.15 K, pH 8.02, I 0.25 M, rating B
(S)-malate(aq) + NAD(aq) = oxaloacetate(aq) + NADH(aq)
  Jespersen N.; Thermochim. Acta; 17 23 (1976). Method: calorimetry. Buffer: phosphate (0.5 mol dm-3).
  - T 298.15 K, pH 7.4, rating B
meso-tartrate(aq) + NAD(aq) = 2-oxo-3-hydroxysuccinate(aq) + NADH(aq)
  Kimball D.F.; Peterson L.; McLoughlin D.J.; Wolfe R.G.; Arch. Biochem. Biophys.; 195 66 (1979). Method: spectrophotometry. Buffer: Tris + acetate (0.05 mol dm-3).
  - K' 1.25E-06, T 298.15 K, pH 8, rating B
(S)-malate(aq) + NAD(ox)(aq) = oxaloacetate(aq) + NAD(red)(aq)
  98URB/BRA Method: spectrophotometry.
  - K' 6.65E-05, T 298.15 K, pH 8, rating A
meso-tartrate(aq) + NAD(aq) = (E)-dihydroxyfumarate(aq) + NADH(aq)
  Kohn L.D.; Jakoby W.B.; J. Biol. Chem.; 243 2472 (1968). Method: spectrophotometry. Buffer: Tris (0.1 mol dm-3) + HCl.
  - K' 0.00034, T 298.15 K, pH 8.13, rating C
  - K' 5.3E-05, T 298.15 K, pH 7.54, rating C